Curated chemical-gene interactions, Comparative Toxicogenomics Database
Organism: Rattus norvegicus

The compound results in decreased expression of protein:
- Bax, Bcl2, Cycs, Tp53 (PMID 38348715)

Interactions in context:
- the compound inhibits the reaction [ABCC2 protein results in increased transport of estradiol-17 beta-glucuronide] (PMID 18436619)
- the compound promotes the reaction [bisphenol A results in increased expression of BAX protein] (PMID 38348715)
- the compound inhibits the reaction [bisphenol A results in decreased expression of BCL2 protein] (PMID 38348715)
- the compound inhibits the reaction [bisphenol A results in decreased activity of CAT protein] (PMID 38348715)
- the compound inhibits the reaction [bisphenol A results in increased expression of CYCS protein] (PMID 38348715)
- [brucine co-treated with the compound] results in decreased activity of CYP1A2 protein (PMID 21800547)
- [brucine co-treated with the compound] results in decreased activity of CYP2E1 protein (PMID 21800547)

Effects on cell and tissue processes:
- the compound inhibits the reaction [[bisphenol A affects glutathione metabolic process] which results in decreased abundance of Glutathione], in Heart (PMID 38348715)
- the compound inhibits the reaction [bisphenol A results in decreased glutathione peroxidase activity], in Heart (PMID 38348715)
- the compound inhibits the reaction [[bisphenol A results in increased lipid oxidation] which results in increased abundance of Malondialdehyde], in Heart (PMID 38348715)
- the compound results in increased pyridine nucleotide catabolic process, in Liver (PMID 21888390)
- the compound affects regulation of mitochondrial membrane potential, in Liver (PMID 21888390)
- the compound results in increased release of cytochrome c from mitochondria, in Liver (PMID 21888390)
- the compound inhibits the reaction [bisphenol A results in decreased superoxide dismutase activity], in Heart (PMID 38348715)

Compound: Glycyrrhetinic Acid (MeSH D006034)
